bis(12)-hupyridone
organism not stated, Comparative Toxicogenomics Database, MeSH C528260

Bis(12)-hupyridone affects the activity of protein:
- ACHE (PMID 23085120)

Bis(12)-hupyridone results in increased activity of protein:
- CHRNA7 (PMID 23085120)
